PTGS2: pathway-derived functional interactions
Reactome functional interaction network. Organism: Homo sapiens.

PTGS2 is acted on by [expression control] E2F1.
PTGS2 is functionally linked, without direction, to [shared input] PTGS1.